MNXR151186: Quorum-quenching N-acyl-homoserine lactonase

Reaction: H(+) + N-(butyryl)-L-homoserine = (+)-a(S)-butyr-amido-r-butyrolactone + H2O
Mass and charge balanced.
Compounds:
- H(+) (MNXM1; mnx:PROTON), H, charge 1, SMILES [H+]
- N-(butyryl)-L-homoserine (MNXM732170; metacycM:CPD-10803), C8H14NO4, charge -1, SMILES CCCC(=O)N[C@@H](CCO)C(=O)[O-]
- (+)-a(S)-butyr-amido-r-butyrolactone (MNXM587503; chebi:177513), C8H13NO3, charge 0, SMILES CCCC(=O)N[C@H]1CCOC1=O
- H2O (WATER; mnx:WATER), H2O, charge 0, SMILES [H]O[H]
EC numbers: 3.1.1.81 (quorum-quenching N-acyl-homoserine lactonase)

The same reaction in each source database:
- MetaCyc RXN-10050: PAI-1-2 + H2O => H+ + N-(butyryl)-L-homoserine
- ModelSEED rxn17789 (Quorum-quenching N-acyl-homoserine lactonase; RXN-10050.c): H2O + N-Butyryl-L-homoserine lactone = H+ + 2 -(Butylamido)-4-hydroxybutanoic acid
